RHEA:32807: thiosulfate(in) = thiosulfate(out)

Left side:
- thiosulfate [trioxidosulfanidosulfate(1−)] (inside): CHEBI:33542; formula HO3S2, charge -1; SMILES O=S(=O)([O-])S
Right side:
- thiosulfate [trioxidosulfanidosulfate(1−)] (outside): CHEBI:33542; formula HO3S2, charge -1; SMILES O=S(=O)([O-])S
Reaction SMILES (left to right): [H]SS(=O)(=O)[O-]>>[H]SS(=O)(=O)[O-]
Status: approved, transport across a membrane, chemically balanced.
Cross-references: EcoCyc TRANS-RXN-496; MetaCyc TRANS-RXN-496

Enzymes curated in Swiss-Prot (2 proteins, 2 organisms):
- Escherichia coli (strain K12): tsuA, Thiosulfate transporter TsuA (P33015; physiological direction right-to-left; curator inference; PMID:32923628)
- Winmispira thermophila (strain ATCC 700085 / DSM 6578 / Z-1203) (Spirochaeta thermophila): tsuA, Thiosulfate transporter TsuA (G0GAP6; physiological direction right-to-left; curator inference; PMID:32923628)

Literature: PMID:32923628
